Pathway: galactose metabolism
Organism: Salmonella dublin (strain CT_02021853)

Class: Carbohydrate metabolism

Member: Galactokinase, gene galK (SeD_A0869), UniProt B5FP41, EC 2.7.1.6
  alpha-D-galactose + ATP = alpha-D-galactose 1-phosphate + ADP + H(+) [RHEA:13553]
  Location: Cytoplasm
  Function: Catalyzes the transfer of the gamma-phosphate of ATP to D-galactose to form alpha-D-galactose-1-phosphate (Gal-1-P).
  Evidence for the pathway: by sequence model
